Caption: Schematic model for the role of AtRTP5 in plant immunity. Silencing of AtRTP5 promoted plant immunity by repressing the JA signalling pathway and activating SA biosynthesis and SA‐dependent responses. AtRTP5 suppressed the expression of SA biosynthesis‐related genes ICS1 and CBP60g, and the endogenous SA content was decreased in overexpression plants. The decreased SA suppressed PR1 expression and negatively affected plant resistance to Phytophthora pathogens. AtRTP5 accelerated the expression of JA biosynthesis‐related genes AOS and Lox2, and the endogenous JA content was increased in overexpression plants. The increased JA accelerated the expression of MYC2, JAZ1 and PDF1.2.
Paper: AtRTP5 negatively regulates plant resistance to Phytophthora pathogens by modulating the biosynthesis of endogenous jasmonic acid and salicylic acid. Weiwei Li, et al. Mol Plant Pathol. 2020 Jan;21(1):95-108. PMC6913198, F8
Pathway figure: Schematic model for the role of AtRTP5 in plant immunity
